SLC9A3 (solute carrier family 9 (sodium/hydrogen exchanger), member 3)
Signalling relations curated in SPIKE. Organism: Homo sapiens.

Interacts with: MAST2 (Y2H) [PMID 16159897]; LRP2 (IP) [PMID 16713569]